Curated chemical-gene interactions, Comparative Toxicogenomics Database
Organism: Sus scrofa

Interactions in context:
- the compound inhibits the reaction [[2,2'-azobis(2-amidinopropane) results in increased oxidation of Docosahexaenoic Acids] inhibits the reaction [3,4,3',4'-tetrachlorobiphenyl results in increased expression of CCL2 mRNA]] (PMID 21130106)

Compound: sodium borohydride (MeSH C025364)
